Reaction: PP-Dol(-a1)GlcNAc(4-b1)GlcNAc + GDP-alpha-D-mannose = GDP + Beta D Mannosyldiacetylchitobiosyldiphosphodolichol
Not balanced or not checked.

The same reaction in each source database:
- BiGG: GDP C10H12N5O11P2 + H+ + Beta-D-Mannosyldiacetylchitobiosyldiphosphodolichol = GDP-D-mannose + PP-Dol(-a1)GlcNAc(4-b1)GlcNAc

Names: Chitobiosyldiphosphodolichol beta-mannosyltransferase

Source identifiers: BiGG BDMT_c
MetaNetX MNXR154858
